Organism: Aspergillus fumigatus (strain CBS 144.89 / FGSC A1163 / CEA10) (Neosartorya fumigata)

Sub-pathway: 2-dehydro-3-deoxy-D-gluconate from pectin
Step 1 of 5: Probable pectinesterase A, gene pmeA, UniProt B0Y9F9, EC 3.1.1.11
  [(1->4)-alpha-D-galacturonosyl methyl ester](n) + n H2O = [(1->4)-alpha-D-galacturonosyl](n) + n methanol + n H(+) [RHEA:22380]
  Location: Secreted

Pathway: pectin degradation (glycan metabolism) in Aspergillus fumigatus (strain CBS 144.89 / FGSC A1163 / CEA10) (Neosartorya fumigata).
